Organism: Homo sapiens

Transport:
Large Neutral Amino Acids: Cytosol => Extracellular Space; transporter in Cell Membrane

Subunits:
Large neutral amino acids transporter small subunit 2 (SLC7A8, UniProt Q9UHI5). Sodium-independent, high-affinity transport of small and large neutral amino acids such as alanine, serine, threonine, cysteine, phenylalanine, tyrosine, leucine, arginine and tryptophan, when associated with SLC3A2/4F2hc. Acts as an amino acid exchanger. Has higher affinity for L-phenylalanine than LAT1 but lower affinity for glutamine and serine. L-alanine is transported at physiological concentrations. Plays a role in basolateral (re)absorption of neutral amino acids. Involved in the uptake of methylmercury (MeHg) when administered as the L-cysteine or D,L-homocysteine complexes, and hence plays a role in metal ion homeostasis and toxicity. Involved in the cellular activity of small molecular weight nitrosothiols, via the stereoselective transport of L-nitrosocysteine (L-CNSO) across the transmembrane. Plays an essential role in the reabsorption of neutral amino acids from the epithelial cells to the bloodstream in the kidney
4F2 cell-surface antigen heavy chain (SLC3A2, UniProt P08195). Required for the function of light chain amino-acid transporters. Involved in sodium-independent, high-affinity transport of large neutral amino acids such as phenylalanine, tyrosine, leucine, arginine and tryptophan. Involved in guiding and targeting of LAT1 and LAT2 to the plasma membrane. When associated with SLC7A6 or SLC7A7 acts as an arginine/glutamine exchanger, following an antiport mechanism for amino acid transport, influencing arginine release in exchange for extracellular amino acids. Plays a role in nitric oxide synthesis in human umbilical vein endothelial cells (HUVECs) via transport of L-arginine. Required for normal and neoplastic cell growth. When associated with SLC7A5/LAT1, is also involved in the transport of L-DOPA across the blood-brain barrier, and that of thyroid hormones triiodothyronine (T3) and thyroxine (T4) across the cell membrane in tissues such as placenta. Involved in the uptake of methylmercury (MeHg) when administered as the L-cysteine or D,L-homocysteine complexes, and hence plays a role in metal ion homeostasis and toxicity. When associated with SLC7A5 or SLC7A8, involved in the cellular activity of small molecular weight nitrosothiols, via the stereoselective transport of L- nitrosocysteine (L-CNSO) across the transmembrane. Together with ICAM1, regulates the transport activity LAT2 in polarized intestinal cells, by generating and delivering intracellular signals. When associated with SLC7A5, plays an important role in transporting L-leucine from the circulating blood to the retina across the inner blood-retinal barrier

Enzyme or complex: SLC3A2/4F2hc Large neutral amino acids transporter small subunit 2